protopanaxatriol
Homo sapiens, Comparative Toxicogenomics Database, MeSH C081552

Effects on cell and tissue processes:
- protopanaxatriol results in increased apoptotic DNA fragmentation, in Cell Line, Tumor (PMID 12234484)
- protopanaxatriol results in increased apoptotic process, in Cell Line, Tumor (PMID 12234484)
- protopanaxatriol results in decreased cell-cell signaling, in Human Umbilical Vein Endothelial Cells, Cell Line (PMID 11488454)
- protopanaxatriol analog results in decreased cellular metabolic process, in Hep G2 Cells (PMID 31247261)
- protopanaxatriol results in decreased cellular metabolic process, in Hep G2 Cells (PMID 31247261)
